notum2 (ZFIN:ZDB-GENE-120215-77)
Organism: Danio rerio
Type: Gene Ontology causal activity model

Annotated activities:
- notum2 acts causally upstream of or within motor neuron axon guidance [mutant phenotype: PMID 23365253]